DMAC2L (Homo sapiens): relations recorded in Comparative Toxicogenomics Database
Pathway Commons computed the links between genes from records about chemicals. Many just mean that two genes share a chemical or a treatment in the cited papers.

DMAC2L has its expression controlled by NOG [PMID 27188386].
DMAC2L is affected by 17beta-estradiol [PMID 17404688, 21795739]; 2-methylcholine [PMID 21179406]; Copper [PMID 20971185]; all-trans-retinoic acid [PMID 33167477]; aristolochic acid A [PMID 33212167]; cobalt dichloride [PMID 19376846, 24386269]; coumestrol [PMID 19167446]; dicrotophos [PMID 28302478]; dorsomorphin [PMID 27188386]; doxorubicin [PMID 19915844, 26873546, 29803840]; entinostat [PMID 26272509, 27188386]; formaldehyde [PMID 23649840]; glycidyl methacrylate [PMID 36641056]; irinotecan [PMID 18927307]; lipopolysaccharide [PMID 31059760]; methylmercury chloride [PMID 28001369]; niclosamide [PMID 22576131]; paracetamol [PMID 22230336, 25704631, 31059760, 33387578]; perfluorooctane-1-sulfonic acid [PMID 25812627]; perfluorooctanoic acid [PMID 25812627]; progesterone [PMID 17404688]; sulforaphane [PMID 31838189]; sunitinib [PMID 31533062]; thapsigargin [PMID 22378314]; theophylline [PMID 18951874].
DMAC2L is affected by trichostatin A [PMID 24935251]; tunicamycin [PMID 22378314]; valproic acid [PMID 24383497, 26272509, 27188386, 29501571]; vorinostat [PMID 27188386].